Ligand: compound 17 [PMID: 23916253]
Type: synthetic organic

Targets:
Endoplasmic reticulum aminopeptidase 1 [ERAP1] (inhibitor, inhibition; pIC50 5.6; human; PMID 23916253)
Endoplasmic reticulum aminopeptidase 2 [ERAP2] (inhibitor, inhibition; pIC50 5.1; human; PMID 23916253)
Leucyl-cysteinyl aminopeptidase [LNPEP] (inhibitor, inhibition; pIC50 5.2; human; PMID 23916253)